microRNA: hsa-miR-4676-5p
Species: Mus musculus
Database: miRTarBase
Content: experimentally tested microRNA to target interactions; genes are those of the organism named

Weak evidence from HITS-CLIP聽, PMID 24038734 (1):
Plcg2
